MNXR120255: aureobasidin A synthetase

Reaction: (2R)-hydroxy-3-methylpentanoate (MNXM1106963) + ATP (MNXM3) + a soluble [acyl-carrier protein] (MNXM740695) = diphosphate (MNXM11) + an R-2-hydroxy-3-methylpentanoyl-[acp] (MNXM148497) + AMP (MNXM728294)
Mass and charge balanced.
Compounds:
- (2R)-hydroxy-3-methylpentanoate (MNXM1106963; chebi:232388), C6H11O3, charge -1, SMILES CCC(C)[C@@H](O)C(=O)[O-]
- ATP (MNXM3; chebi:30616), C10H12N5O13P3, charge -4, SMILES NC1=NC=NC2=C1N=CN2[C@@H]1O[C@H](COP(=O)([O-])OP(=O)([O-])OP(=O)([O-])[O-])[C@@H](O)[C@H]1O
- a soluble [acyl-carrier protein] (MNXM740695; metacycM:ACP), C14H25N3O8PS*2, charge -1, SMILES [*]N[C@@H](COP(=O)([O-])OCC(C)(C)[C@@H](O)C(=O)NCCC(=O)NCCS)C([*])=O
- diphosphate (MNXM11; chebi:33019), HO7P2, charge -3, SMILES [H]OP(=O)([O-])OP(=O)([O-])[O-]
- an R-2-hydroxy-3-methylpentanoyl-[acp] (MNXM148497; metacycM:CPD-17916), C20H35N3O10PS*2, charge -1, SMILES [*]N[C@@H](COP(=O)([O-])OCC(C)(C)[C@@H](O)C(=O)NCCC(=O)NCCSC(=O)[C@H](O)C(C)CC)C([*])=O
- AMP (MNXM728294; chebi:456215), C10H12N5O7P, charge -2, SMILES NC1=NC=NC2=C1N=CN2[C@@H]1O[C@H](COP(=O)([O-])[O-])[C@@H](O)[C@H]1O
EC numbers: 6.3.2

The same reaction in each source database:
- MetaCyc RXN-16636 (aureobasidin A synthetase): (R)-2-hydroxy-3-methylpentanoate + a soluble [acyl-carrier protein] + ATP => an R-2-hydroxy-3-methylpentanoyl-[acp] + AMP + diphosphate
